15-deoxyprostaglandin J2
organism not stated, Comparative Toxicogenomics Database, MeSH C477819

15-deoxyprostaglandin J2 binds to protein:
- PPARG (PMID 10600944)

15-deoxyprostaglandin J2 results in increased activity of protein:
- PPARG (PMID 17430113)

Interactions in context:
- [[Niacin results in increased activity of HCAR2 protein] which results in increased chemical synthesis of Prostaglandin D2] which results in increased chemical synthesis of 15-deoxyprostaglandin J2 (PMID 17430113)
- 15-deoxyprostaglandin J2 binds to and results in increased activity of PPARG protein (PMID 16034372, 24025786)
- 15-deoxyprostaglandin J2 results in increased activity of [RXRA protein binds to PPARG protein] (PMID 11752099)
- 2-chloro-5-nitrobenzanilide inhibits the reaction [15-deoxyprostaglandin J2 binds to and results in increased activity of PPARG protein] (PMID 24025786)
- PTGDS protein results in increased chemical synthesis of 15-deoxyprostaglandin J2 (PMID 12623786)
